Pathway: coenzyme A biosynthesis
Organism: Methanobrevibacter smithii (strain ATCC 35061 / DSM 861 / OCM 144 / PS)

Class: Cofactor biosynthesis

Member: GTP-dependent dephospho-CoA kinase, gene Msm_0195, UniProt A5UJM2, EC 2.7.1.237
  3'-dephospho-CoA + GTP = GDP + CoA + H(+) [RHEA:61156]
  Function: Catalyzes the GTP-dependent phosphorylation of the 3'-hydroxyl group of dephosphocoenzyme A to form coenzyme A (CoA).
  Evidence for the pathway: by sequence model
Member: Probable L-tyrosine/L-aspartate decarboxylase, gene mfnA (Msm_0987), UniProt A5ULW4, EC 4.1.1.11, 4.1.1.25
  L-tyrosine + H(+) = tyramine + CO2 [RHEA:14345]
  L-aspartate + H(+) = beta-alanine + CO2 [RHEA:19497]
  Cofactors: pyridoxal 5'-phosphate
  Function: Catalyzes the decarboxylation of L-tyrosine to produce tyramine for methanofuran biosynthesis. Can also catalyze the decarboxylation of L-aspartate to produce beta-alanine for coenzyme A (CoA) biosynthesis.
  Evidence for the pathway: by sequence model
